Reaction: (R)-mandelonitrile + O2 = benzoyl cyanide + H2O2
Mass and charge balanced.
Compounds:
- (R)-mandelonitrile (MNXM1106179; chebi:18450), C8H7NO, charge 0, SMILES N#C[C@H](O)C1=CC=CC=C1
- O2 (MNXM735438; chebi:15379), O2, charge 0, SMILES O=O
- benzoyl cyanide (MNXM43626; chebi:51853), C8H5NO, charge 0, SMILES N#CC(=O)C1=CC=CC=C1
- H2O2 (MNXM732620; chebi:16240), H2O2, charge 0, SMILES [H]OO[H]

The same reaction in each source database:
- KEGG: Mandelonitrile + Oxygen <=> Benzoyl cyanide + Hydrogen peroxide
- MetaCyc: (R)-mandelonitrile + dioxygen => benzoyl cyanide + hydrogen peroxide
- Rhea: (R)-mandelonitrile + O2 = benzoyl cyanide + H2O2
- ModelSEED: O2 + Mandelonitrile = H2O2 + benzoyl cyanide

Names: (R)-mandelonitrile:oxygen oxidoreductase; (R)-mandelonitrile oxidase
EC numbers: 1.1.3.49 ((R)-mandelonitrile oxidase)
Source identifiers: KEGG R11380, MetaCyc RXN-17966, Rhea 50360, ModelSEED rxn42322
MetaNetX MNXR114677
